Curated chemical-gene interactions, Comparative Toxicogenomics Database
Organism: Homo sapiens

Effects on cell and tissue processes:
- [Rifampin results in increased xenobiotic catabolic process] which results in increased chemical synthesis of the compound, in Hepatocytes, Cell Line, Tumor (PMID 27917125)
- [Rifampin results in increased xenobiotic catabolic process] which results in increased chemical synthesis of the compound, in Hepatocytes, Cells, Cultured (PMID 27917125)

Compound: 5-hydroxymethylomeprazole (MeSH C049963)
